Text mining of the figure suggests these Homo sapiens genes: MIR1263, USP7, CLEC11A, CTHRC1, SNHG7, LDHA, PRRX2, MIR3960, VEGFA

Caption: Applications of extracellular vesicles in osteoporosis. Extracellular vesicles from different sources primarily exert signaling regulatory roles by carrying miRNAs, lncRNAs, and proteins. MiRNAs are short non-coding RNAs that mainly regulate gene expression by binding to mRNAs and inhibiting their transcription. For example, exosomes derived from bone marrow mesenchymal stem cells release miR-16-5p, which targets and inhibits the transcription of Axin2, thereby activating the Wnt/β-catenin pathway to promote osteogenic differentiation. LncRNAs are long non-coding RNAs that can act as molecular sponges for miRNAs, often exerting their regulatory functions by competitively binding to miRNAs. For instance, exosomes from bone marrow mesenchymal stem cells release LncR-MALAT1, which competitively binds to miR-34c, promoting the transcription of the miR-34c target gene SATB2 and enhancing osteogenic differentiation. The role of proteins in exosomes is even more diverse; on one hand, they can exert effects through ligand-receptor binding, and on the other hand, they can act as transcription factors regulating the transcription of target genes. For example, exosomes derived from adipose stem cells can deliver OPG, which directly binds to its ligand RANKL, inhibiting the RANKL/RANK signaling pathway and thereby suppressing osteoclast differentiation. Furthermore, exosomes from myoblasts can deliver the transcription factor Prrx2, which directly binds to the promoter of lncRNA-MIR22HG to promote its transcription, thereby activating the HIPPO signaling pathway and promoting osteogenic differentiation. Ultimately, these exosomes from different sources regulate various biological processes, including cell cycle, proliferation, apoptosis, differentiation, angiogenesis, and immune responses, by delivering distinct genetic information. OPG: osteoprotegerin: USP7: ubiquitin-specific protease 7; Ras: rat sarcoma; CLEC11A: C-type lectin domain family 11 member A; CTHRC1: collagen triple helix repeat containing 1; SNHG7: small nucleolar RNA host gene 7; LDHA: lactate dehydrogenase A; Prrx2: Paired related homeobox 2
Paper: The existing evidence for the use of extracellular vesicles in the treatment of osteoporosis: a review. Zixiang Geng, et al. Int J Surg. 2025 May;111(5). PMC12165590, F3
Pathway figure: Applications of extracellular vesicles in osteoporosis
